Organism: Homo sapiens
Source: miRTarBase
Content: experimentally tested microRNA to target interactions; genes are those of the organism named

Repressed targets with strong evidence (1):
- MAF (MAF bZIP transcription factor): Luciferase reporter assay, qRT-PCR, Other (site CUCACUCCUUCUCAACCCAUCU, CUCACUCCUUCUCAACCAGCCU); PMID 20080955

microRNA: kshv-miR-K12-6-3p
